MNXR152979: 2-phenylacetamide amidohydrolase

Reaction: H(+) + 2-phenylacetamide + H2O = NH4(+) + phenyl acetate
Mass and charge balanced.
Compounds:
- H(+) (MNXM1; mnx:PROTON), H, charge 1, SMILES [H+]
- 2-phenylacetamide (MNXM2073; chebi:16562), C8H9NO, charge 0, SMILES NC(=O)CC1=CC=CC=C1
- H2O (WATER; mnx:WATER), H2O, charge 0, SMILES [H]O[H]
- NH4(+) (MNXM729302; chebi:28938), H4N, charge 1, SMILES [H][N+]([H])([H])[H]
- phenyl acetate (MNXM737266; chebi:8082), C8H8O2, charge 0, SMILES CC(=O)OC1=CC=CC=C1
EC numbers: 3.5.1.4 (amidase)

The same reaction in each source database:
- ModelSEED rxn01843 (2-phenylacetamide amidohydrolase; Probable amidase; R02540; amidase): H2O + H+ + 2-Phenylacetamide = NH3 + PACT
- ModelSEED rxn30088 (Probable amidase; 2-phenylacetamide amidohydrolase; AMD2_2; amidase): H2O + H+ + 2-Phenylacetamide = NH3 + PACT
- ModelSEED rxn30348 (amidase; 2-phenylacetamide amidohydrolase; AMID2; Probable amidase): H2O + H+ + 2-Phenylacetamide = NH3 + PACT
- ModelSEED rxn32389 (2-phenylacetamide amidohydrolase; Probable amidase; amidase; rxn720_v): H2O + H+ + 2-Phenylacetamide = NH3 + PACT
